17beta-estradiol + reduced [NADPH--hemoprotein reductase] + O2 = 6alpha-hydroxy-17beta-estradiol + oxidized [NADPH--hemoprotein reductase] + H2O + H(+)
Rhea reaction RHEA:47284

Left side:
- 17beta-estradiol [17β-estradiol]: CHEBI:16469; formula C18H24O2, charge 0; SMILES C[C@]12CC[C@@H]3c4ccc(O)cc4CC[C@H]3[C@@H]1CC[C@@H]2O
- reduced [NADPH--hemoprotein reductase]: GENERIC:11964; reactive part FMNH2 (CHEBI:57618)
- O2 [dioxygen]: CHEBI:15379; formula O2, charge 0; SMILES O=O
Right side:
- 6alpha-hydroxy-17beta-estradiol [6α-hydroxy-17β-estradiol]: CHEBI:62847; formula C18H24O3, charge 0; SMILES C[C@]12CC[C@@H]3c4ccc(O)cc4[C@@H](O)C[C@H]3[C@@H]1CC[C@@H]2O
- oxidized [NADPH--hemoprotein reductase]: GENERIC:11965; reactive part FMN (CHEBI:58210)
- H2O [water]: CHEBI:15377; formula H2O, charge 0; SMILES O
- H(+) [hydron]: CHEBI:15378; formula H, charge 1; SMILES [H+]
Reaction SMILES (left to right): [H][C@@]12CCC3=CC(O)=CC=C3[C@@]1([H])CC[C@]1(C)[C@@H](O)CC[C@@]21[H].CC1=C(C)C=C2C(=C1)NC1=C(NC(=O)NC1=O)N2C[C@H](O)[C@H](O)[C@H](O)COP(=O)([O-])[O-].O=O>>[H][C@@]12C[C@H](O)C3=C(\C=C\C(O)=C/3)[C@@]1([H])CC[C@]1(C)[C@@H](O)CC[C@@]21[H].CC1=C(C)C=C2C(=C1)/N=C1/C(=O)[N-]C(=O)N=C1N2C[C@H](O)[C@H](O)[C@H](O)COP(=O)([O-])[O-].[H]O[H].[H+]
Status: approved, chemically balanced.

Enzymes curated in Swiss-Prot (12 proteins, 12 organisms):
- Homo sapiens (Human): CYP1A1, Cytochrome P450 1A1 (P04798; physiological direction left-to-right; experimental; PMID:12865317, PMID:15805301)
- Balaenoptera acutorostrata (Common minke whale) (Balaena rostrata): CYP1A1, Cytochrome P450 1A1 (Q3LFU0; physiological direction left-to-right; by similarity)
- Canis lupus familiaris (Dog) (Canis familiaris): CYP1A1, Cytochrome P450 1A1 (P56590; physiological direction left-to-right; by similarity)
- Cavia porcellus (Guinea pig): CYP1A1, Cytochrome P450 1A1 (Q06367; physiological direction left-to-right; by similarity)
- Felis catus (Cat) (Felis silvestris catus): CYP1A1, Cytochrome P450 1A1 (Q5KQT7; physiological direction left-to-right; by similarity)
- Macaca fascicularis (Crab-eating macaque) (Cynomolgus monkey): CYP1A1, Cytochrome P450 1A1 (P33616; physiological direction left-to-right; by similarity)
- Macaca mulatta (Rhesus macaque): CYP1A1, Cytochrome P450 1A1 (Q6GUR1; physiological direction left-to-right; by similarity)
- Mesocricetus auratus (Golden hamster): CYP1A1, Cytochrome P450 1A1 (Q00557; physiological direction left-to-right; by similarity)
- Mus musculus (Mouse): Cyp1a1, Cytochrome P450 1A1 (P00184; physiological direction left-to-right; by similarity)
- Oryctolagus cuniculus (Rabbit): CYP1A1, Cytochrome P450 1A1 (P05176; physiological direction left-to-right; by similarity)
- Ovis aries (Sheep): CYP1A1, Cytochrome P450 1A1 (P56591; physiological direction left-to-right; by similarity)
- Rattus norvegicus (Rat): Cyp1a1, Cytochrome P450 1A1 (P00185; physiological direction left-to-right; by similarity)

Literature: PMID:12865317
